Organism: Homo sapiens

Regulation collected from pathway and interaction resources:
- PIM1 (Serine/threonine-protein kinase pim-1) acts on [this gene product] [SIGNOR, iPTMnet; PMID 10931201]
- E2F4 (Transcription factor E2F4) regulates transcription of [this gene product] [HTRIdb; PMID 17531812]
- Phosphorylation at Ser212 by PIM1 [SIGNOR; PMID 10931201]
- Phosphorylation at Ser214 by PIM1 [SIGNOR; PMID 10931201]
- Binding partners, no direction known: CIR1 [HINT, Lit-BM-17; PMID 15652350, 33961781]; U2AF1 [HPRD, Lit-BM-17; PMID 15474994]

Intercellular roles and location: intracellular

Target: RP9
Identifier: Q8TA86
Protein name: Retinitis pigmentosa 9 protein